MNXR119973: reaction in the MetaNetX namespace

Reaction: GDP-mycosamine (MNXM1100730) + demycosaminyl-nystatin (MNXM148209) = GDP (MNXM1103285) + nystatin A1 (MNXM1368656) + H(+) (MNXM1)
Mass and charge balanced.
Compounds:
- GDP-mycosamine (MNXM1100730; metacycM:CPD-17206), C16H25N6O14P2, charge -1, SMILES C[C@H]1O[C@H](OP(=O)([O-])OP(=O)([O-])OC[C@H]2O[C@@H](N3C=NC4=C3N=C(N)NC4=O)[C@H](O)[C@@H]2O)[C@@H](O)[C@@H]([NH3+])[C@@H]1O
- demycosaminyl-nystatin (MNXM148209; metacycM:CPD-17498), C41H63O14, charge -1, SMILES C[C@@H]1[C@H](O)[C@@H](C)/C=C/C=C/CC/C=C/C=C/C=C/C=C/[C@H](O)C[C@@H]2O[C@](O)(C[C@@H](O)[C@H](O)CC[C@@H](O)C[C@@H](O)C[C@@H](O)CC(=O)O[C@H]1C)C[C@H](O)[C@H]2C(=O)[O-]
- GDP (MNXM1103285; chebi:58189), C10H12N5O11P2, charge -3, SMILES NC1=NC2=C(N=CN2[C@@H]2O[C@H](COP(=O)([O-])OP(=O)([O-])[O-])[C@@H](O)[C@H]2O)C(=O)N1
- nystatin A1 (MNXM1368656; chebi:473992), C47H75NO17, charge 0, SMILES C[C@@H]1[C@H](O)[C@@H](C)/C=C/C=C/CC/C=C/C=C/C=C/C=C/[C@H](O[C@@H]2O[C@H](C)[C@@H](O)[C@H](N)[C@@H]2O)C[C@@H]2O[C@](O)(C[C@@H](O)[C@H](O)CC[C@@H](O)C[C@@H](O)C[C@@H](O)CC(=O)O[C@H]1C)C[C@H](O)[C@H]2C(=O)O
- H(+) (MNXM1; mnx:PROTON), H, charge 1, SMILES [H+]
EC numbers: 2.4.1

The same reaction in each source database:
- MetaCyc RXN-16251: GDP-mycosamine + demycosaminyl-nystatin => nystatin A1 + GDP + H+
- ModelSEED rxn44701: demycosaminyl-nystatin + GDP-mycosamine = GDP + Nystatin A1
